Pathway figure: Phytochemicals as Regulators of Tumor Glycolysis and Hypoxia Signaling Pathways: Evidence from In Vitro Studies
Paper: Phytochemicals as Regulators of Tumor Glycolysis and Hypoxia Signaling Pathways: Evidence from In Vitro Studies. Ioana-Ecaterina Pralea, et al. Pharmaceuticals (Basel). 2022 Jul;15(7):808. PMC9315613, F3
Automatic matches of the figure's words to Homo sapiens gene names (unchecked): PTEN, MTOR, MDM2, HP
Automatic matches of the figure's words to Mus musculus gene names (unchecked): Pten, Mtor, Mdm2, Hif1a, ras, Hp

Caption: HIF-1α signaling pathways and their natural regulators. A. HIF-1α translation via PI3K/AKT/mTOR and RAS/MEK/ERK pathways B. ERK regulation of the HIF transcription regulatory complex. C. Degradation of HIF-1α via pVHL mediated ubiquitination (in the presence of oxygen) and via p53/Mdm2 mediated ubiquitination (independent of oxygen). In normoxia, FIH-1 hydroxylates HIF-1α and impedes its transactivation. Natural compounds which inhibit the HIF-1 pathway: 1. Apigenin, 2. Biochanin A, 3. Berberine, 4. Baicalein, 5. Curcumin, 6. Chrysin, 7. Chlorogenic acid, 8. Cryptotanshinone, 9. Deguelin, 10. Dictamnine, 11. Epigallocatechin-3-gallate (EGCG), 12. EGCG and green tea extract (GTE), 13. Galangin, 14. Gambogic acid, 15. Genistein, 16. Kaempferol, 17. Licochalcone A, 18. Luteolin, 19. Magnolol, 20. Myricetin, 21. Oridonin, 22. Oroxylin A, 23. Quercetin, 24. Resveratrol, and 25. Wogonin.
